anhydro-N-acetylmuramic acid kinase
KEGG ortholog K09001
Symbol: anmK
EC: 2.7.1.170

## Reactions catalysed
* ATP + 1,6-Anhydro-N-acetyl-beta-muramate + H2O <=> ADP + N-Acetyl-beta-muramate 6-phosphate (R09640)
* ATP + 1,6-Anhydro-N-acetyl-beta-muramate + H2O <=> ADP + N-Acetylmuramic acid 6-phosphate (R12755)

## Pathways
* Amino sugar and nucleotide sugar metabolism (map00520)
* Metabolic pathways (map01100)
* Biosynthesis of nucleotide sugars (map01250)

## Modules
* UDP-MurNAc biosynthesis, anhMurNAc => UDP-MurNAc (M00996)

## Functional classification
* Enzymes > 2. Transferases > 2.7  Transferring phosphorus-containing groups > 2.7.1  Phosphotransferases with an alcohol group as acceptor > 2.7.1.170  anhydro-N-acetylmuramic acid kinase

## Genes in model organisms
* Escherichia coli K-12 MG1655: anmK
* Pseudomonas aeruginosa PAO1: PA0666
* Synechocystis sp. PCC 6803: slr1179

## Cross-references
* COG: COG2377

## References
* Uehara T et al. MurQ Etherase is required by Escherichia coli in order to metabolize anhydro-N-acetylmuramic acid obtained either from the environment or from its own cell wall. J Bacteriol 188:1660-2 (2006) doi:10.1128/JB.188.4.1660-1662.2006
